Possible Homo sapiens genes, matched automatically to the figure's text: TPPP3, OFCC1, MFAP1, MUC7

Caption: Simple pathway for nucleotide synthesis. In modern biochemistry the immediately bound nucleophile is further modified.
Paper: Magnesium pyrophosphates in enzyme mimics of nucleotide synthases and kinases and in their prebiotic chemistry. Purushothaman Gopinath, et al. Proc Natl Acad Sci U S A. 2015 Sep 29;112(39):12011-12014. PMC4593108, Fig. 1
Pathway figure: Simple pathway for nucleotide synthesis
